Reaction: 7,7',9,9'-tetra-cis-lycopene + ubiquinol-8 = ubiquinone-8 + 7,9,9'-tri-cis-neurosporene
Mass and charge balanced.
Compounds:
- 7,7',9,9'-tetra-cis-lycopene (MNXM1094326; chebi:62466), C40H56, charge 0, SMILES CC(C)=CCC/C(C)=C/C=C\C(C)=C/C=C/C(C)=C/C=C/C=C(C)/C=C/C=C(C)\C=C/C=C(\C)CCC=C(C)C
- ubiquinol-8 (MNXM191; chebi:61682), C49H76O4, charge 0, SMILES COC1=C(O)C(C)=C(C/C=C(\C)CC/C=C(\C)CC/C=C(\C)CC/C=C(\C)CC/C=C(\C)CC/C=C(\C)CC/C=C(\C)CCC=C(C)C)C(O)=C1OC
- ubiquinone-8 (MNXM1368798; chebi:61683), C49H74O4, charge 0, SMILES COC1=C(OC)C(=O)C(C/C=C(\C)CC/C=C(\C)CC/C=C(\C)CC/C=C(\C)CC/C=C(\C)CC/C=C(\C)CC/C=C(\C)CCC=C(C)C)=C(C)C1=O
- 7,9,9'-tri-cis-neurosporene (MNXM1370533; chebi:62463), C40H58, charge 0, SMILES CC(C)=CCC/C(C)=C/C=C\C(C)=C/C=C/C(C)=C/C=C/C=C(C)/C=C/C=C(/C)CC/C=C(\C)CCC=C(C)C

The same reaction in each source database:
- ModelSEED: Ubiquinone-8 + 7,9,9'-tricis-Neurosporene = 7,9,7',9'-Tetra-cis-lycopene + Ubiquinol-8
- ModelSEED: Ubiquinone-8 + 7,9,9'-tricis-Neurosporene = 7,9,7',9'-Tetra-cis-lycopene + ubiquinol(8)

Names: zeta-carotene desaturase; 9,9'-dicis-zeta-carotene desaturase; 9,9'-dicis-zeta-corotene:quinone oxidoreductase; RXN-11357.c.metaexp.CPD-9956_UBIQUINONE-8; ZDS; RXN-11357.c.plantexp.UBIQUINOL-8_UBIQUINONE-8; 9,9'-di-cis-zeta-carotene desaturase
EC numbers: 1.3.5.6 (9,9'-di-cis-zeta-carotene desaturase)
Source identifiers: ModelSEED rxn37060, ModelSEED rxn37620
MetaNetX MNXR182157
